A KEGG ortholog group

Pathways:
  Rap1 signaling pathway (map04015)
  Calcium signaling pathway (map04020)
  cAMP signaling pathway (map04024)
  Phospholipase D signaling pathway (map04072)
  Neuroactive ligand-receptor interaction (map04080)
  PI3K-Akt signaling pathway (map04151)
  Complement and coagulation cascades (map04610)
  Platelet activation (map04611)
  Regulation of actin cytoskeleton (map04810)
  Pathogenic Escherichia coli infection (map05130)
  Pathways in cancer (map05200)

Functional classification:
  KEGG Orthology (KO) > Brite Hierarchies > Protein families: signaling and cellular processes > G protein-coupled receptors
  G protein-coupled receptors > Rhodopsin family > Peptide > Thrombin

The ortholog described above: coagulation factor II (thrombin) receptor
KEGG ortholog K03914
Symbol: F2R, PAR1

Genes in model organisms:
  Homo sapiens (human): F2R
  Mus musculus (house mouse): F2r
  Rattus norvegicus (rat): F2r
  Danio rerio (zebrafish): f2r2.1, 100149161, f2r, 794215, si:dkey-163m14.6, f2r2.2, si:dkey-163m14.2, 799156, 799227

Cross-references:
  GO: 0015057

References:
  Kahn ML et al. Protease-activated receptors 1 and 4 mediate activation of human platelets by thrombin. J Clin Invest 103:879-87 (1999) doi:10.1172/JCI6042
